PBX3: pathway-derived functional interactions
Reactome functional interaction network. Organism: Homo sapiens.

PBX3 acts on [expression control] ACTR2, ADIRF, AKAP8L, BAZ1B, BCAS3, BPGM, CEBPG, CHCHD2, CHD6, CHD8, CNOT3, CREB3L2, CREB3L4, DNM2, EIF4A1, ERCC2, ETV5, FGFR1, GATAD2A, GATAD2B, GRHL3, GSC, HBP1, HDAC4, HLTF, HNRNPK, HRAS, ID2, IL4I1, IRF2, IRF8, IRX4, ITGAX, JUP, KAT6B, KDM4B, KHSRP, KLF6, MACO1, MAML1, MRTFA, MYH10, NF2, NFATC2IP, NFE2L1, NPNT, NR3C2, PKNOX1, PLAG1, POU2F2, PPP3CA, PRKD2, PRMT1, RFX1, RFX2, RUNX3, RUVBL1, SAP30L, SIN3A, SMARCA2, SP1, SPIB, SRCAP, SSBP2, SUFU, TCERG1, TFCP2L1, TOP2A, TP53BP1, UBP1, UGP2, ZNF101, ZNF141, ZNF143, ZNF281, ZNF519, ZNF555, ZNF564, ZNF687, ZSCAN32.
PBX3 is acted on by [expression control] E2F6.